Rutin
Homo sapiens, Comparative Toxicogenomics Database, MeSH D012431

Rutin results in increased expression of protein:
- FN1, LAMB2 (PMID 26408079)
- HMOX1, IL10 (PMID 39032614)
- BAX (PMID 28811126)

Rutin results in increased expression of mRNA:
- GCLC, HMOX1, IL10, NQO1 (PMID 39032614)
- CYP1A1 (PMID 21756928)

Rutin results in decreased expression of protein:
- IRS1, JUN (PMID 20015448)
- BCL2 (PMID 28811126)

Rutin results in decreased expression of mRNA:
- CCL2, CXCL10 (PMID 21756928)
- VEGFA (PMID 20015448)

Rutin results in decreased secretion of protein:
- CXCL10, CXCL8 (PMID 21756928)
- CCL2 (PMID 21967610)

Rutin affects the expression of protein:
- BAX, BCL2 (PMID 15975156)

Rutin results in increased activity of protein:
- CASP3, CASP7 (PMID 24726691)

Rutin results in decreased activity of protein:
- CYP1B1 (PMID 16271822)
- GSR (PMID 15782287)

Rutin results in decreased phosphorylation of protein:
- MAPK1, MAPK3 (PMID 21756928)

Rutin affects the localization of protein:
- NFE2L2 (PMID 39032614)
- SLCO2B1 (PMID 24285294)

Rutin results in decreased localization of protein:
- AHR (PMID 21756928)

Rutin results in increased localization of protein:
- ARNT (PMID 21756928)

Rutin affects the cleavage of protein:
- CASP3 (PMID 15975156)

Rutin results in increased cleavage of protein:
- CASP3 (PMID 28811126)

Interactions in context:
- Rutin promotes the reaction [Elacridar inhibits the reaction [ABCB1 protein results in decreased uptake of Rhodamine 123]] (PMID 34217736)
- Rutin inhibits the reaction [Glucose results in increased expression of AGER mRNA] (PMID 19557821)
- Rutin promotes the reaction [6-formylindolo(3,2-b)carbazole results in increased localization of AHR protein] (PMID 21756928)
- Rutin inhibits the reaction [Glucose results in increased degradation of and results in decreased expression of BCL2 protein] (PMID 19557821)
- [Rutin co-treated with Dexamethasone co-treated with ascorbate-2-phosphate co-treated with beta-glycerophosphoric acid] results in increased secretion of BGLAP protein (PMID 34562440)
- Rutin inhibits the reaction [Cisplatin results in decreased expression of CASP9 protein] (PMID 29962303)
- Rutin inhibits the reaction [bifenthrin results in decreased activity of CAT protein] (PMID 19833193)
- Rutin binds to and results in decreased activity of CBR1 protein (PMID 18579125)
- Rutin inhibits the reaction [CBR1 protein results in increased metabolism of 4-(N-methyl-N-nitrosamino)-1-(3-pyridyl)-1-butanone] (PMID 11306090)
- Rutin inhibits the reaction [lipopolysaccharide, E coli O55-B5 results in increased expression of CCL2 mRNA] (PMID 21756928)
- [Rutin co-treated with Dexamethasone co-treated with ascorbate-2-phosphate co-treated with beta-glycerophosphoric acid] results in increased expression of COL1A1 mRNA (PMID 34562440)
- Rutin inhibits the reaction [[TNF protein co-treated with IFNG protein] results in increased secretion of CXCL10 protein] (PMID 21756928)
- Rutin inhibits the reaction [lipopolysaccharide, E coli O55-B5 results in increased expression of CXCL8 mRNA] (PMID 21756928)
- Rutin inhibits the reaction [[Tetradecanoylphorbol Acetate co-treated with Calcimycin] results in increased expression of CXCL8 mRNA] (PMID 18958421)
- Rutin inhibits the reaction [[Tetradecanoylphorbol Acetate co-treated with Calcimycin] results in increased secretion of CXCL8 protein] (PMID 18958421)
- Rutin inhibits the reaction [[TNF protein co-treated with IFNG protein] results in increased secretion of CXCL8 protein] (PMID 21756928)
- Rutin inhibits the reaction [TGFA protein affects the localization of EGFR protein] (PMID 21967610)
- [[lead acetate results in increased abundance of Lead] which co-treated with Rutin] results in increased expression of GCLC mRNA (PMID 39032614)
- NFE2L2 protein affects the reaction [Rutin results in increased expression of GCLC mRNA] (PMID 39032614)
- [[lead acetate results in increased abundance of Lead] which co-treated with Rutin] results in increased expression of HMOX1 protein (PMID 39032614)
- NFE2L2 protein affects the reaction [Rutin results in increased expression of HMOX1 mRNA] (PMID 39032614)
- Rutin promotes the reaction [[lead acetate results in increased abundance of Lead] which results in increased expression of HMOX1 mRNA] (PMID 39032614)
- Rutin inhibits the reaction [[TNF protein co-treated with IFNG protein] results in increased phosphorylation of MAPK1 protein] (PMID 21756928)
- Rutin inhibits the reaction [[TNF protein co-treated with IFNG protein] results in increased phosphorylation of MAPK3 protein] (PMID 21756928)
- Rutin inhibits the reaction [[TNF protein co-treated with IFNG protein] results in increased phosphorylation of RELA protein] (PMID 21756928)
- Rutin results in increased susceptibility to [Vitamin E results in decreased expression of IGF1R protein] (PMID 20015448)
- [[lead acetate results in increased abundance of Lead] which co-treated with Rutin] results in increased expression of IL10 mRNA (PMID 39032614)
- [[lead acetate results in increased abundance of Lead] which co-treated with Rutin] results in increased expression of IL10 protein (PMID 39032614)
- NFE2L2 protein affects the reaction [[[lead acetate results in increased abundance of Lead] which co-treated with Rutin] results in increased expression of IL10 mRNA] (PMID 39032614)
- NFE2L2 protein affects the reaction [[[lead acetate results in increased abundance of Lead] which co-treated with Rutin] results in increased expression of IL10 protein] (PMID 39032614)
- NFE2L2 protein affects the reaction [Rutin inhibits the reaction [[lead acetate results in increased abundance of Lead] which results in increased expression of IL1B mRNA]] (PMID 39032614)
- NFE2L2 protein affects the reaction [Rutin inhibits the reaction [[lead acetate results in increased abundance of Lead] which results in increased expression of IL1B protein]] (PMID 39032614)
- Rutin inhibits the reaction [Glucose results in increased expression of IL1B mRNA] (PMID 19557821)
- Rutin inhibits the reaction [Glucose results in increased expression of IL1B protein] (PMID 19557821)
- Rutin inhibits the reaction [[lead acetate results in increased abundance of Lead] which results in increased expression of IL1B mRNA] (PMID 39032614)
- Rutin inhibits the reaction [[lead acetate results in increased abundance of Lead] which results in increased expression of IL1B protein] (PMID 39032614)
- Rutin inhibits the reaction [[Tetradecanoylphorbol Acetate co-treated with Calcimycin] results in increased expression of IL1B mRNA] (PMID 18958421)
- Rutin inhibits the reaction [[Tetradecanoylphorbol Acetate co-treated with Calcimycin] results in increased secretion of IL1B protein] (PMID 18958421)
- Rutin inhibits the reaction [lipopolysaccharide, E coli O55-B5 results in increased expression of IL6 mRNA] (PMID 21756928)
- Rutin inhibits the reaction [Lipopolysaccharides results in increased expression of IL6 mRNA] (PMID 38555047)
- Rutin inhibits the reaction [[Tetradecanoylphorbol Acetate co-treated with Calcimycin] results in increased expression of IL6 mRNA] (PMID 18958421)
- Rutin inhibits the reaction [[Tetradecanoylphorbol Acetate co-treated with Calcimycin] results in increased secretion of IL6 protein] (PMID 18958421)
- Rutin results in increased susceptibility to [Vitamin E results in decreased expression of IRS1 protein] (PMID 20015448)
- Vitamin E results in increased susceptibility to [Rutin results in decreased expression of IRS1 protein] (PMID 20015448)
- Rutin results in increased susceptibility to [Vitamin E results in decreased expression of JUN protein] (PMID 20015448)
- Vitamin E results in increased susceptibility to [Rutin results in decreased expression of JUN protein] (PMID 20015448)
- Rutin inhibits the reaction [Glucose results in increased phosphorylation of MAPK1 protein] (PMID 19557821)
- Rutin inhibits the reaction [Glucose results in increased phosphorylation of MAPK3 protein] (PMID 19557821)
- Rutin results in decreased expression of and results in decreased activity of MMP2 protein (PMID 26408079)
- [[lead acetate results in increased abundance of Lead] which co-treated with Rutin] affects the localization of NFE2L2 protein (PMID 39032614)
- NFE2L2 protein affects the reaction [Rutin inhibits the reaction [[lead acetate results in increased abundance of Lead] which results in increased expression of TNF mRNA]] (PMID 39032614)
- NFE2L2 protein affects the reaction [Rutin inhibits the reaction [[lead acetate results in increased abundance of Lead] which results in increased expression of TNF protein]] (PMID 39032614)
- NFE2L2 protein affects the reaction [Rutin results in increased expression of NQO1 mRNA] (PMID 39032614)
- Rutin inhibits the reaction [Hydrogen Peroxide results in increased expression of NFKB1 protein] (PMID 38555047)
- Rutin inhibits the reaction [Lipopolysaccharides results in increased expression of NFKB1 mRNA] (PMID 38555047)
- Rutin inhibits the reaction [Glucose results in increased degradation of and results in decreased expression of NFKBIA protein] (PMID 19557821)
- Rutin promotes the reaction [[lead acetate results in increased abundance of Lead] which results in increased expression of NQO1 mRNA] (PMID 39032614)
- Rutin affects the reaction [Lipopolysaccharides results in decreased expression of PPARG mRNA] (PMID 38555047)
- [Rutin co-treated with lipopolysaccharide, E coli O55-B5] results in decreased expression of PTGS2 mRNA (PMID 21756928)
- Rutin inhibits the reaction [Glucose results in increased expression of PTGS2 mRNA] (PMID 19557821)
- Rutin inhibits the reaction [Glucose results in increased expression of PTGS2 protein] (PMID 19557821)
- Rutin inhibits the reaction [Glucose affects the localization of RELA protein] (PMID 19557821)
- Rutin inhibits the reaction [lipopolysaccharide, E coli O55-B5 results in increased phosphorylation of RELA protein] (PMID 21756928)
- [Rutin co-treated with Dexamethasone co-treated with ascorbate-2-phosphate co-treated with beta-glycerophosphoric acid] results in increased expression of RUNX2 mRNA (PMID 34562440)
- Rutin inhibits the reaction [SLCO1B1 protein results in increased import of Sulfobromophthalein] (PMID 22394605)
- Rutin inhibits the reaction [SLCO1B3 protein results in increased import of Sulfobromophthalein] (PMID 22394605)
- Rutin promotes the reaction [SLCO2B1 protein results in increased uptake of Cholic Acid] (PMID 24285294)
- Rutin promotes the reaction [SLCO2B1 protein results in increased uptake of estrone sulfate] (PMID 24285294)
- Rutin promotes the reaction [SLCO2B1 protein results in increased uptake of Rosuvastatin Calcium] (PMID 24285294)
- Rutin promotes the reaction [SLCO2B1 protein results in increased uptake of Taurocholic Acid] (PMID 24285294)
- Rutin inhibits the reaction [Glucose results in increased expression of TNF mRNA] (PMID 19557821)
- Rutin inhibits the reaction [Glucose results in increased expression of TNF protein] (PMID 19557821)
- Rutin inhibits the reaction [[lead acetate results in increased abundance of Lead] which results in increased expression of TNF mRNA] (PMID 39032614)
- Rutin inhibits the reaction [[lead acetate results in increased abundance of Lead] which results in increased expression of TNF protein] (PMID 39032614)
- Rutin inhibits the reaction [Lipopolysaccharides results in increased expression of TNF mRNA] (PMID 38555047)
- Rutin inhibits the reaction [[Tetradecanoylphorbol Acetate co-treated with Calcimycin] results in increased expression of TNF mRNA] (PMID 18958421)
- Rutin inhibits the reaction [[Tetradecanoylphorbol Acetate co-treated with Calcimycin] results in increased secretion of TNF protein] (PMID 18958421)
- Rutin inhibits the reaction [Cisplatin results in increased expression of TP53 protein] (PMID 29962303)
- Rutin results in decreased secretion of and results in decreased expression of VEGFA protein (PMID 20015448)
- Rutin results in increased susceptibility to [Vitamin E results in decreased expression of VEGFA mRNA] (PMID 20015448)
- Rutin results in increased susceptibility to [Vitamin E results in decreased secretion of and results in decreased expression of VEGFA protein] (PMID 20015448)
- Vitamin E results in increased susceptibility to [Rutin results in decreased expression of VEGFA mRNA] (PMID 20015448)
- Vitamin E results in increased susceptibility to [Rutin results in decreased secretion of and results in decreased expression of VEGFA protein] (PMID 20015448)

Effects on cell and tissue processes:
- [Rutin co-treated with Dexamethasone co-treated with ascorbate-2-phosphate co-treated with beta-glycerophosphoric acid] results in increased alkaline phosphatase activity, in Dental Pulp, Stem Cells, Cells, Cultured (PMID 34562440)
- Rutin inhibits the reaction [Cisplatin results in increased apoptotic process], in Mesangial Cells, Cells, Cultured (PMID 29962303)
- Rutin results in increased apoptotic process, in Brain, Cell Line, Tumor (PMID 26408079)
- Rutin results in increased apoptotic process, in Prostate, Cell Line, Tumor (PMID 28811126)
- Rutin promotes the reaction [[Dexamethasone co-treated with ascorbate-2-phosphate co-treated with beta-glycerophosphoric acid] results in increased bone mineralization], in Dental Pulp, Stem Cells, Cells, Cultured (PMID 34562440)
- Rutin results in decreased calcium-dependent phospholipase A2 activity, in Synovial Fluid (PMID 3218613)
- Rutin inhibits the reaction [linsidomine results in increased cell death], in Neurons, Cell Line, Tumor (PMID 11809906)
- Rutin results in decreased cell migration, in Brain, Cell Line, Tumor (PMID 26408079)
- Rutin results in decreased cell population proliferation, in Prostate, Cell Line, Tumor (PMID 24726691)
- NFE2L2 protein affects the reaction [Rutin inhibits the reaction [[lead acetate results in increased abundance of Lead] which results in decreased cellular metabolic process]], in Neurons, Cell Line, Tumor (PMID 39032614)
- Rutin inhibits the reaction [Cisplatin results in decreased cellular metabolic process], in Mesangial Cells, Cells, Cultured (PMID 29962303)
- Rutin inhibits the reaction [[lead acetate results in increased abundance of Lead] which results in decreased cellular metabolic process], in Neurons, Cell Line, Tumor (PMID 39032614)
- Rutin inhibits the reaction [[Buthionine Sulfoximine co-treated with Carmustine co-treated with Hydrogen Peroxide] results in decreased glutathione biosynthetic process], in Hep G2 Cells (PMID 19723100)
- NFE2L2 protein affects the reaction [Rutin inhibits the reaction [[[lead acetate results in increased abundance of Lead] which affects glutathione metabolic process] which results in decreased abundance of Glutathione]], in Neurons, Cell Line, Tumor (PMID 39032614)
- Rutin inhibits the reaction [[Hydrogen Peroxide affects glutathione metabolic process] which results in decreased abundance of Glutathione], in Jurkat Cells (PMID 38555047)
- Rutin inhibits the reaction [[[lead acetate results in increased abundance of Lead] which affects glutathione metabolic process] which results in decreased abundance of Glutathione], in Neurons, Cell Line, Tumor (PMID 39032614)
- Rutin affects the reaction [Glucose promotes the reaction [Copper Sulfate results in increased lipid catabolic process]], in Plasma (PMID 19489629)
- Rutin inhibits the reaction [[Cisplatin affects lipid catabolic process] which results in increased abundance of Malondialdehyde], in Mesangial Cells, Cells, Cultured (PMID 29962303)
- Rutin inhibits the reaction [[Iron co-treated with Ascorbic Acid] results in increased lipid catabolic process], in Liver (PMID 8968052)
- Rutin inhibits the reaction [[Iron co-treated with NADP analog] results in increased lipid catabolic process], in Liver (PMID 8968052)
- Rutin results in increased lipid catabolic process, in Prostate, Cell Line, Tumor (PMID 28811126)
- Ascorbic Acid promotes the reaction [Rutin inhibits the reaction [tert-Butylhydroperoxide results in increased lipid oxidation]], in Erythrocytes (PMID 12818473)
- Ascorbic Acid promotes the reaction [Rutin inhibits the reaction [[tert-Butylhydroperoxide results in increased lipid oxidation] which results in increased abundance of Thiobarbituric Acid Reactive Substances]], in Erythrocytes (PMID 12818473)
- Rutin inhibits the reaction [[Hydrogen Peroxide results in increased lipid oxidation] which results in increased abundance of Malondialdehyde], in Jurkat Cells (PMID 38555047)
- Rutin inhibits the reaction [tert-Butylhydroperoxide results in increased lipid oxidation], in Erythrocytes (PMID 12818473)
- Rutin inhibits the reaction [[tert-Butylhydroperoxide results in increased lipid oxidation] which results in increased abundance of Thiobarbituric Acid Reactive Substances], in Erythrocytes (PMID 12818473)
- Rutin affects the reaction [Glucose promotes the reaction [Copper Sulfate results in increased low-density lipoprotein particle remodeling]], in Plasma (PMID 19489629)
- [Rutin co-treated with Estradiol] results in increased negative regulation of cell population proliferation, in MCF-7 Cells (PMID 29899696)
- Rutin results in increased negative regulation of cell population proliferation, in MCF-7 Cells (PMID 29899696)
- Rutin results in increased negative regulation of mitotic cell cycle, in Prostate, Cell Line, Tumor (PMID 28811126)
- Rutin promotes the reaction [[Dexamethasone co-treated with ascorbate-2-phosphate co-treated with beta-glycerophosphoric acid] results in increased osteoblast differentiation], in Dental Pulp, Stem Cells, Cells, Cultured (PMID 34562440)
- [Rutin binds to Zinc] which results in increased positive regulation of cell death, in K562 Cells (PMID 26091902)
- [Rutin binds to Zinc] which results in increased positive regulation of cell death, in Jurkat Cells (PMID 26091902)
- [Rutin binds to Zinc] which results in increased positive regulation of cell death, in Myeloid Cells, Cell Line, Tumor (PMID 26091902)
- [Rutin binds to Zinc] which results in increased positive regulation of cell death, in Skin, Cell Line, Tumor (PMID 26091902)
- Ascorbic Acid promotes the reaction [Rutin inhibits the reaction [tert-Butylhydroperoxide results in increased protein oxidation]], in Erythrocytes (PMID 12818473)
- Rutin inhibits the reaction [tert-Butylhydroperoxide results in increased protein oxidation], in Erythrocytes (PMID 12818473)
- Rutin inhibits the reaction [Amitrole promotes the reaction [Hydrogen Peroxide results in increased reactive oxygen species biosynthetic process]], in Hep G2 Cells (PMID 19723100)
- Rutin inhibits the reaction [[Buthionine Sulfoximine co-treated with Carmustine] promotes the reaction [Hydrogen Peroxide results in increased reactive oxygen species biosynthetic process]], in Hep G2 Cells (PMID 19723100)
- Rutin results in increased reactive oxygen species biosynthetic process, in Prostate, Cell Line, Tumor (PMID 28811126)
- NFE2L2 protein affects the reaction [Rutin inhibits the reaction [[[lead acetate results in increased abundance of Lead] which results in increased reactive oxygen species metabolic process] which results in increased abundance of Reactive Oxygen Species]], in Neurons, Cell Line, Tumor, Intracellular Space (PMID 39032614)
- [Rutin affects the susceptibility to Hydrogen Peroxide] which affects reactive oxygen species metabolic process, in Jurkat Cells (PMID 38555047)
- [[Rutin affects the susceptibility to Hydrogen Peroxide] which affects reactive oxygen species metabolic process] which results in decreased abundance of Reactive Oxygen Species, in Jurkat Cells (PMID 38555047)
- Rutin inhibits the reaction [[Cisplatin affects reactive oxygen species metabolic process] which results in increased abundance of Reactive Oxygen Species], in Mesangial Cells, Cells, Cultured, Intracellular Space (PMID 29962303)
- Rutin inhibits the reaction [[[lead acetate results in increased abundance of Lead] which results in increased reactive oxygen species metabolic process] which results in increased abundance of Reactive Oxygen Species], in Neurons, Cell Line, Tumor, Intracellular Space (PMID 39032614)
- Rutin inhibits the reaction [Hydrogen Peroxide affects regulation of mitochondrial membrane potential], in Jurkat Cells, Mitochondria (PMID 38555047)
- Rutin inhibits the reaction [Cisplatin results in decreased superoxide dismutase activity], in Mesangial Cells, Cells, Cultured (PMID 29962303)
- Rutin inhibits the reaction [Hydrogen Peroxide results in decreased superoxide dismutase activity], in Jurkat Cells (PMID 38555047)
- Rutin inhibits the reaction [[osteum affects triglyceride metabolic process] which results in increased abundance of Triglycerides], in Hep G2 Cells (PMID 33596472)
- Rutin affects the reaction [[Copper Sulfate co-treated with Glucose] results in increased vitamin E metabolic process], in Plasma (PMID 19489629)
- Rutin results in decreased wound healing, spreading of cells, in Prostate, Cell Line, Tumor (PMID 28811126)
